# DYNC2I1
Organism: Homo sapiens
Identifier: Q8WVS4
Protein name: Cytoplasmic dynein 2 intermediate chain 1

Regulation collected from pathway and interaction resources:
Binding partners, no direction known: DYNC2I2 [HINT, IntAct; PMID 31451806, 33961781, 38454149]; NUDC [IntAct, Lit-BM-17; PMID 25036637, 27173435]

Intercellular roles and location: ecm, intracellular, transmembrane